Pathway figure: Synthesis and Function of Membrane Phosphoinositides in Budding Yeast, Saccharomyces cerevisiae
Paper: Synthesis and Function of Membrane Phosphoinositides in Budding Yeast, Saccharomyces cerevisiae. Thomas Strahl, et al. Biochim Biophys Acta. ;1771(3):353-404. PMC1868553, F6
Text mining of the figure suggests these Homo sapiens genes: ATG14, BECN1, PIK3C3, PIK3R4

Caption: Aminopeptidase 1 (Ape1), which is synthesized as an inactive precursor (prApe1) in the cytoplasm follows both pathways for its delivery to the vacuolar lumen where it is proteolytically processed to yield the mature form of the enzyme (mApe1), is shown as a model substrate. The commitment of yeast cells to either pathway depends on nutrient conditions. In both pathways, autophagy and cytosol-to-vacuole transport, cytosol and in the case of autophagy also entire organelles are engulfed and sequestered by a double membrane. The initial step of this process, which also referred to as vesicle nucleation, takes place at the pre-autophagosomal structure (PAS). Factors known to be involved in the function of this organelle, including the PtdIns 3-kinase Vps34, are also shown. Upon completion, autophagosomes and Cvt vesicles are targeted to and fuse with the vacuolar membrane. Ultimately, the resulting autophagic and Cvt bodies are degraded in the vacuolar lumen.
